rose anthocyanin biosynthesis II (via cyanidin 3-O-β-D-glucoside)

Organisms with evidence: Vitis labrusca, Rosa hybrid cultivar, Freesia hybrid cultivar, Arabidopsis thaliana, Vitis vinifera, Glandularia x hybrida, Perilla frutescens
Source: MetaCyc

Reactions in order:
1. UDP-α-D-glucose + cyanidin => cyanidin-3-O-β-D-glucoside + UDP + H+ (EC 2.4.1.115; RXN1F-775)
   enzyme: UDP-glucose:cyanidin 3-O-β-D-glucosyltransferase [Vitis labrusca], encoded by 3GT (A6N928)
   enzyme: cyanidin 3-O-glucosyltransferase [Rosa hybrid cultivar], encoded by 3GT (A0A7Z3), A3GT (A8CDW6)
   enzyme: UDP-glucose:cyanidin 3-O-β-D-glucosyltransferase [Freesia hybrid cultivar], encoded by 3GT1 (E2IQH7)
   enzyme: cyanidin 3-O-glucosyltransferase [Arabidopsis thaliana], encoded by UGT78D2 (At5g17050)
   enzyme: cyanidin 3-O-glucosyltransferase, gene not recorded (protein anthocyanidin 3-O-glucosyltransferase)
   enzyme: UDP-glucose:cyanidin 3-O-β-D-glucosyltransferase, gene not recorded; activated by Al3+; inhibited by Hg2+, Mn2+, p-chloromercuribenzoate
   enzyme: cyanidin 3-O-glucosyltransferase [Vitis vinifera], encoded by pGUT8
2. UDP-α-D-glucose + cyanidin-3-O-β-D-glucoside => cyanidin 3,5-di-O-β-D-glucoside + UDP (EC 2.4.1.298; RXN-8169)
   enzyme: UDP-D-glucose:cyanidin-3-O-β-D-glucoside 5-O-glucosyltransferase, gene not recorded; inhibited by p-chloromercuribenzoate
   enzyme: cyanidin 5-O-glucosyltransferase [Rosa hybrid cultivar], encoded by 5GT (A9ZM30)
   enzyme: UDP-D-glucose:cyanidin-3-O-beta-D-glucoside 5-O-glucosyltransferase [Glandularia x hybrida], encoded by HGT8
   enzyme: UDP-D-glucose:cyanidin-3-O-beta-D-glucoside 5-O-glucosyltransferase [Perilla frutescens], encoded by PF3R4

Genes (8): 3GT, 3GT1, UGT78D2, A3GT, pGUT8, 5GT, HGT8, PF3R4

Identifier: PWY-7262
Synonyms: rose anthocyanin biosynthesis II (via cyanidin 3-O-β-D-glucoside)
Pathway class: Anthocyanin Biosynthesis; Glycosylation
Expected taxonomic range: Rosales
Expected taxonomic range: Rosales
